Target: hsa-miR-766-3p
Organism: Homo sapiens
Identifier: MIMAT0003888

Regulation collected from pathway and interaction resources:
SIRT6 (NAD-dependent protein deacylase sirtuin-6) regulates transcription of hsa-miR-766-3p [TransmiR; PMID 23653361]
SOX2 (Transcription factor SOX-2) induces transcription of hsa-miR-766-3p [TransmiR; PMID 25156079]